MNXR185417: cis,cis-delta5,17-3-oxo-C36:2-[acyl-carrier protein] synthase

Reaction: O-[S-(3Z,15Z-tetratriacontadienoylpantetheine)-4'-phosphoryl]-L-serine residue (MNXM11044) + Malonyl-acyl-carrierprotein- (MNXM731940) = O-[S-3-oxo-(5Z,17Z-hexatriacontadienoylpantetheine)-4'-phosphoryl]-L-serine residue (MNXM11047) + CO2 (MNXM13) + ACP (MNXM740696)
Not balanced or not checked.
Compounds:
- O-[S-(3Z,15Z-tetratriacontadienoylpantetheine)-4'-phosphoryl]-L-serine residue (MNXM11044; chebi:87876), C48H87N3O9PS*2, charge -1, SMILES [*]N[C@@H](COP(=O)([O-])OCC(C)(C)[C@@H](O)C(=O)NCCC(=O)NCCSC(=O)C/C=C\CCCCCCCCCC/C=C\CCCCCCCCCCCCCCCCCC)C([*])=O
- Malonyl-acyl-carrierprotein- (MNXM731940; seedM:cpd11492)
- O-[S-3-oxo-(5Z,17Z-hexatriacontadienoylpantetheine)-4'-phosphoryl]-L-serine residue (MNXM11047; chebi:87878), C50H89N3O10PS*2, charge -1, SMILES [*]N[C@@H](COP(=O)([O-])OCC(C)(C)[C@@H](O)C(=O)NCCC(=O)NCCSC(=O)CC(=O)C/C=C\CCCCCCCCCC/C=C\CCCCCCCCCCCCCCCCCC)C([*])=O
- CO2 (MNXM13; chebi:16526), CO2, charge 0, SMILES O=C=O
- ACP (MNXM740696; seedM:cpd11493)

The same reaction in each source database:
- ModelSEED rxn43878 (cis,cis-delta5,17-3-oxo-C36:2-[acyl-carrier protein] synthase): Malonyl-acyl-carrierprotein- + a cis,cis-delta3,15-C34:2-[acp] = CO2 + ACP + a cis,cis-delta5,17-3-oxo-C36:2-[acp]
